NC2 complex
Type: complex
Organism: Homo sapiens
Identifier: SIGNOR-C108
Members: DR1, DRAP1

Curated causal relations that act on it:
DR1 (Protein Dr1) is a component of NC2 complex (complex).
  Evidence (PMID 18838386; Homo sapiens, HeLa cell): NC2_ co-fractionated with NC2_ only in the low molecular weight complex (fractions 86–94) and an NC2_ antibody co-immunoprecipitated NC2_ (but not GCN5) in these fractions, which thus contain the classical NC2 complex

DRAP1 (Dr1-associated corepressor) is a component of NC2 complex (complex).
  Evidence (PMID 18838386; Homo sapiens, HeLa cell): NC2_ co-fractionated with NC2_ only in the low molecular weight complex (fractions 86–94) and an NC2_ antibody co-immunoprecipitated NC2_ (but not GCN5) in these fractions, which thus contain the classical NC2 complex